Reaction: Coenzyme A + GTP + Succinate <-> Phosphate + GDP + Succinyl-CoA (SABIO-RK)

Columba livia: succinate---CoA ligase (GDP-forming) (EC 6.2.1.4), SUCLG1 (Q9YGD2), SUCLG2 (Q9YI36), SUCLG1 (Q9YGD2). Source: Characterization of the ATP- and GTP-specific succinyl-CoA synthetases in pigeon. The enzymes incorporate the same alpha-subunit (PMID 9765290).
  - Coenzyme A + Succinate + GTP => Succinyl-CoA + Phosphate + GDP; tissue liver; rate law Competitive substrate inhibition; pH 8, 30 °C; concentration(Coenzyme A) 0.0001 M, concentration(Succinate) 0.01 M, concentration(GTP) 4e-06 to 0.00194 M, Km(GTP) 3.6e-05 ± 8e-06 M, Vmax 0.0003683 katal g^-1
  - Succinate + GTP + Coenzyme A => GDP + Succinyl-CoA + Phosphate; tissue liver; rate law Michaelis-Menten; pH 8, 30 °C; concentration(GTP) 0.001 M, concentration(Coenzyme A) 0.0001 M, concentration(Succinate) 0.00025 to 0.01 M, Vmax 0.0003683 katal g^-1, Km(Succinate) 0.00049 ± 7e-05 M
  - GTP + Coenzyme A + Succinate => GDP + Succinyl-CoA + Phosphate; tissue liver; rate law Michaelis-Menten; pH 8, 30 °C; concentration(Succinate) 0.01 M, Vmax 0.0003683 katal g^-1, Km(Coenzyme A) 3.6e-05 ± 5e-06 M, concentration(GTP) 0.001 M, concentration(Coenzyme A) 6e-06 to 0.000114 M
  - GDP + Phosphate + Succinyl-CoA => Coenzyme A + GTP + Succinate; tissue liver; rate law Competitive substrate inhibition; pH 8, 30 °C; Vmax 0.0003683 katal g^-1, concentration(GDP) 1.4e-06 to 0.00139 M, Km(GDP) 7e-06 ± 7e-07 M, concentration(Succinyl-CoA) 0.0001 M, concentration(Phosphate) 0.01 M
Columba livia: succinate---CoA ligase (GDP-forming) (EC 6.2.1.4), SUCLG1 (Q9YGD2), SUCLG2 (Q9YI36), SUCLG2 (Q9YI36). Source: Characterization of the ATP- and GTP-specific succinyl-CoA synthetases in pigeon. The enzymes incorporate the same alpha-subunit (PMID 9765290).
  - Succinyl-CoA + Phosphate + GDP => Succinate + Coenzyme A + GTP; tissue liver; rate law Michaelis-Menten; pH 8, 30 °C; concentration(Phosphate) 0.01 M, Km(Succinyl-CoA) 8.6e-05 ± 1.2e-05 M, concentration(GDP) 0.001 M, Vmax 0.0003683 katal g^-1, concentration(Succinyl-CoA) 4e-06 to 8.6e-05 M
  - Phosphate + GDP + Succinyl-CoA => Coenzyme A + Succinate + GTP; tissue liver; rate law Michaelis-Menten; pH 8, 30 °C; Km(Phosphate) 0.00226 ± 0.00039 M, concentration(GDP) 0.001 M, concentration(Succinyl-CoA) 0.0001 M, Vmax 0.0003683 katal g^-1, concentration(Phosphate) 0.00025 to 0.01 M
Sus scrofa: succinate---CoA ligase (GDP-forming) (EC 6.2.1.4).
  - Coenzyme A + Succinate + GTP => Succinyl-CoA + GDP + Phosphate; rate law Michaelis-Menten; pH 7.4, 37 °C; concentration(Coenzyme A) 0.0001 M, concentration(GTP) 2e-05 to 0.0002 M, Km(GTP) 9e-06 M, concentration(Succinate) 0.001 M
  - Succinate + Coenzyme A + GTP => GDP + Phosphate + Succinyl-CoA; rate law Michaelis-Menten; pH 7.4, 37 °C; concentration(GTP) 2e-05 to 0.0002 M, Km(GTP) 1.1e-05 M, concentration(Succinate) 0.001 M, Vmax 0.001667 katal g^-1, concentration(Coenzyme A) 0.0001 M
  - Succinate + Coenzyme A + GTP => GDP + Succinyl-CoA + Phosphate; rate law Michaelis-Menten; pH 7.4, 37 °C; concentration(Succinate) 0.001 M, Vmax 0.001817 katal g^-1, concentration(GTP) 2e-05 to 0.0002 M, concentration(Coenzyme A) 0.0001 M, Km(GTP) 1e-05 M
  - Succinate + Coenzyme A + GTP => Succinyl-CoA + GDP + Phosphate; rate law Michaelis-Menten; pH 7.4, 37 °C; Km(GTP) 1.1e-05 M, concentration(Coenzyme A) 0.0001 M, concentration(GTP) 2e-05 to 0.0002 M, Vmax 0.001733 katal g^-1, concentration(Succinate) 0.001 M
  - GTP + Succinate + Coenzyme A => Phosphate + GDP + Succinyl-CoA; rate law Michaelis-Menten; pH 7.4, 37 °C; concentration(Coenzyme A) 0.0001 M, concentration(GTP) 2e-05 to 0.0002 M, Km(GTP) 1.1e-05 M, concentration(Succinate) 0.001 M
  - GTP + Coenzyme A + Succinate => GDP + Succinyl-CoA + Phosphate; rate law Michaelis-Menten; pH 7.4, 37 °C; concentration(Coenzyme A) 2e-05 to 0.0001 M, concentration(Succinate) 0.05 M, Km(Coenzyme A) 4e-06 M, concentration(GTP) 0.0001 M
  - Coenzyme A + GTP + Succinate => Succinyl-CoA + GDP + Phosphate; rate law Michaelis-Menten; pH 7.4, 37 °C; concentration(GTP) 0.0001 M, Km(Coenzyme A) 6e-06 M, concentration(Coenzyme A) 2e-05 to 0.0001 M, Vmax 0.001667 katal g^-1, concentration(Succinate) 0.05 M
  - GTP + Succinate + Coenzyme A => Succinyl-CoA + GDP + Phosphate; rate law Michaelis-Menten; pH 7.4, 37 °C; concentration(Succinate) 0.05 M, Vmax 0.001817 katal g^-1, concentration(GTP) 0.0001 M, concentration(Coenzyme A) 2e-05 to 0.0001 M, Km(Coenzyme A) 6e-06 M
  - Succinate + GTP + Coenzyme A => Phosphate + Succinyl-CoA + GDP; rate law Michaelis-Menten; pH 7.4, 37 °C; concentration(Succinate) 0.05 M, Km(Coenzyme A) 7e-06 M, Vmax 0.001733 katal g^-1, concentration(Coenzyme A) 2e-05 to 0.0001 M, concentration(GTP) 0.0001 M
  - Succinate + Coenzyme A + GTP => GDP + Phosphate + Succinyl-CoA; rate law Michaelis-Menten; pH 7.4, 37 °C; concentration(GTP) 0.0001 M, concentration(Succinate) 0.05 M, concentration(Coenzyme A) 2e-05 to 0.0001 M, Km(Coenzyme A) 5e-06 M
  - Succinate + Coenzyme A + GTP => Succinyl-CoA + GDP + Phosphate; rate law Michaelis-Menten; pH 7.4, 37 °C; concentration(Succinate) 0.0001 to 0.05 M, concentration(GTP) 0.0001 M, concentration(Coenzyme A) 0.0001 M, Km(Succinate) 0.00039 M
  - Coenzyme A + GTP + Succinate => Succinyl-CoA + GDP + Phosphate; rate law Michaelis-Menten; pH 7.4, 37 °C; concentration(Coenzyme A) 0.0001 M, Vmax 0.001667 katal g^-1, concentration(Succinate) 0.0001 to 0.05 M, Km(Succinate) 0.00046 M, concentration(GTP) 0.0001 M
  - Coenzyme A + Succinate + GTP => GDP + Succinyl-CoA + Phosphate; rate law Michaelis-Menten; pH 7.4, 37 °C; concentration(Succinate) 0.0001 to 0.05 M, Vmax 0.001817 katal g^-1, concentration(GTP) 0.0001 M, Km(Succinate) 0.00045 M, concentration(Coenzyme A) 0.0001 M
  - Succinate + GTP + Coenzyme A => Succinyl-CoA + Phosphate + GDP; rate law Michaelis-Menten; pH 7.4, 37 °C; Vmax 0.001733 katal g^-1, concentration(Coenzyme A) 0.0001 M, concentration(Succinate) 0.0001 to 0.05 M, concentration(GTP) 0.0001 M, Km(Succinate) 0.00043 M
  - Succinate + GTP + Coenzyme A => GDP + Succinyl-CoA + Phosphate; rate law Michaelis-Menten; pH 7.4, 37 °C; concentration(Coenzyme A) 0.0001 M, concentration(GTP) 0.0001 M, Km(Succinate) 0.00043 M, concentration(Succinate) 0.0001 to 0.05 M
  - Coenzyme A + Succinate + GTP => Phosphate + Succinyl-CoA + GDP; rate law Michaelis-Menten; pH 7.4; concentration(Succinate) 0.05 M, concentration(GTP) 2e-05 to 0.0001 M, concentration(Coenzyme A) 0.0001 M, concentration(Mg2+) 0.01 M, Km(GTP) 1.37e-05 ± 3.2e-06 M
  - GTP + Coenzyme A + Succinate => Phosphate + Succinyl-CoA + GDP; rate law Michaelis-Menten; pH 7.4; concentration(Succinate) 0.01 M, concentration(GTP) 2e-05 to 0.0001 M, concentration(Coenzyme A) 0.0001 M, concentration(Mg2+) 0.01 M, Km(GTP) 2.3e-05 ± 4.5e-06 M
  - GTP + Succinate + Coenzyme A => GDP + Succinyl-CoA + Phosphate; rate law Michaelis-Menten; pH 7.4; concentration(Mg2+) 0.01 M, concentration(Succinate) 0.001 M, Km(GTP) 1.19e-05 ± 1.4e-06 M, concentration(Coenzyme A) 0.0001 M, concentration(GTP) 1.5e-05 to 0.0001 M
  - Coenzyme A + GTP + Succinate => GDP + Phosphate + Succinyl-CoA; rate law Michaelis-Menten; pH 7.4; concentration(Coenzyme A) 0.0001 M, Km(GTP) 5.4e-06 ± 1.6e-06 M, concentration(Succinate) 0.0004 M, concentration(Mg2+) 0.01 M, concentration(GTP) 1.5e-05 to 0.0001 M
  - GDP + Succinyl-CoA + Phosphate => Coenzyme A + Succinate + GTP; rate law Michaelis-Menten; pH 7.4; concentration(Phosphate) 0.05 M, concentration(Succinyl-CoA) 0.0001 M, concentration(GDP) 1.5e-05 to 0.0001 M, Km(GDP) 1.1e-06 ± 1e-06 M, concentration(Mg2+) 0.01 M
  - Phosphate + GDP + Succinyl-CoA => Coenzyme A + GTP + Succinate; rate law Competitive product inhibition; pH 7.4; Ki(GTP) 1e-05 M, Km(GDP) 9.3e-06 ± 3.2e-06 M, concentration(Mg2+) 0.01 M, concentration(GDP) 1.5e-05 to 0.0001 M, concentration(Succinyl-CoA) 0.0001 M, concentration(Phosphate) 0.05 M, concentration(GTP) 5e-05 M
  - GDP + Succinyl-CoA + Phosphate => Coenzyme A + Succinate + GTP; rate law Competitive product inhibition; pH 7.4; Ki(GTP) 1e-05 M, concentration(Mg2+) 0.01 M, concentration(Succinyl-CoA) 0.0001 M, concentration(GDP) 1.5e-05 to 0.0001 M, concentration(Phosphate) 0.05 M, concentration(GTP) 0.0001 M, Km(GDP) 1.24e-05 ± 7e-07 M
  - Phosphate + GDP + Succinyl-CoA => GTP + Succinate + Coenzyme A; rate law Michaelis-Menten; pH 7.4; concentration(Phosphate) 0.001 M, concentration(GDP) 5e-05 M, Km(GDP) 1.4e-05 ± 2e-06 M, concentration(Mg2+) 0.01 M, concentration(Succinyl-CoA) 3.3e-05 to 0.0001 M
  - GDP + Phosphate + Succinyl-CoA => Coenzyme A + Succinate + GTP; rate law Competitive product inhibition; pH 7.4; concentration(Coenzyme A) 2e-05 M, concentration(GDP) 5e-05 M, Ki(Coenzyme A) 2e-05 M, concentration(Succinyl-CoA) 3.3e-05 to 0.0001 M, concentration(Phosphate) 0.001 M, concentration(Mg2+) 0.01 M, Km(GDP) 3.8e-05 ± 6e-06 M
  - Succinyl-CoA + GDP + Phosphate => Coenzyme A + Succinate + GTP; rate law Competitive product inhibition; pH 7.4; concentration(Succinyl-CoA) 3.3e-05 to 0.0001 M, Ki(Coenzyme A) 2e-05 M, concentration(GDP) 5e-05 M, Km(GDP) 4.6e-05 ± 8e-06 M, concentration(Phosphate) 0.001 M, concentration(Mg2+) 0.01 M, concentration(Coenzyme A) 4e-05 M
  - GDP + Phosphate + Succinyl-CoA => Succinate + GTP + Coenzyme A; rate law Michaelis-Menten; pH 7.4; concentration(Succinyl-CoA) 3.3e-05 to 0.0002 M, Km(Succinyl-CoA) 0.00014 ± 2e-06 M, concentration(Phosphate) 0.001 M, concentration(GDP) 5e-05 M, concentration(Mg2+) 0.01 M
  - GDP + Succinyl-CoA + Phosphate => Succinate + Coenzyme A + GTP; rate law Noncompetitive product inhibition; pH 7.4; concentration(Phosphate) 0.001 M, concentration(Mg2+) 0.01 M, concentration(GDP) 5e-05 M, Ki(Succinate) 0.0001 M, concentration(Succinyl-CoA) 3.3e-05 to 0.0002 M, concentration(Succinate) 0.0005 M, Km(Succinyl-CoA) 2e-05 ± 4e-06 M, Ki(Succinate) 0.003 M
  - GDP + Succinyl-CoA + Phosphate => Succinate + Coenzyme A + GTP; rate law Noncompetitive product inhibition; pH 7.4; concentration(Phosphate) 0.001 M, Ki(Succinate) 0.0001 M, concentration(Succinate) 0.002 M, concentration(Succinyl-CoA) 3.3e-05 to 0.0002 M, Km(Succinyl-CoA) 2.3e-05 ± 4e-06 M, Ki(Succinate) 0.003 M, concentration(Mg2+) 0.01 M, concentration(GDP) 5e-05 M
  - Coenzyme A + GTP + Succinate => Succinyl-CoA + Phosphate + GDP; rate law Michaelis-Menten; pH 7.4; concentration(Succinate) 0.05 M, Km(Coenzyme A) 6.8e-06 ± 1.4e-06 M, concentration(GTP) 0.0001 M, concentration(Mg2+) 0.01 M, concentration(Coenzyme A) 1.5e-05 to 5e-05 M
  - Coenzyme A + Succinate + GTP => Phosphate + GDP + Succinyl-CoA; rate law Uncompetitive product inhibition; pH 7.4; concentration(GTP) 0.0001 M, concentration(Phosphate) 0.001 M, Ki(Phosphate) 0.007 M, Km(Coenzyme A) 5.7e-06 ± 1e-06 M, concentration(Coenzyme A) 1.5e-05 to 5e-05 M, concentration(Succinate) 0.05 M, concentration(Mg2+) 0.01 M
  - GTP + Coenzyme A + Succinate => GDP + Succinyl-CoA + Phosphate; rate law Uncompetitive product inhibition; pH 7.4; concentration(Mg2+) 0.01 M, concentration(GTP) 0.0001 M, concentration(Coenzyme A) 1.5e-05 to 5e-05 M, concentration(Succinate) 0.05 M, Km(Coenzyme A) 5.7e-06 ± 1.3e-06 M, Ki(Phosphate) 0.007 M, concentration(Phosphate) 0.002 M
  - GTP + Coenzyme A + Succinate => GDP + Succinyl-CoA + Phosphate; rate law Michaelis-Menten; pH 7.4; concentration(Mg2+) 0.01 M, concentration(Coenzyme A) 0.0001 M, Km(Coenzyme A) 0.00074 ± 8e-05 M, concentration(Succinate) 0.00015 to 0.0005 M, concentration(GTP) 0.0001 M
  - Succinate + Coenzyme A + GTP => Succinyl-CoA + Phosphate + GDP; rate law Competitive product inhibition; pH 7.4; concentration(Coenzyme A) 0.0001 M, concentration(Succinate) 0.00015 to 0.0005 M, Km(Coenzyme A) 0.0012 ± 0.00025 M, concentration(Phosphate) 0.001 M, concentration(GTP) 0.0001 M, Ki(Phosphate) 0.002 M, concentration(Mg2+) 0.01 M
  - Succinate + Coenzyme A + GTP => Succinyl-CoA + Phosphate + GDP; rate law Competitive product inhibition; pH 7.4; concentration(Mg2+) 0.01 M, Ki(Phosphate) 0.002 M, concentration(GTP) 0.0001 M, Km(Coenzyme A) 0.00118 ± 0.00029 M, concentration(Phosphate) 0.002 M, concentration(Succinate) 0.00015 to 0.0005 M, concentration(Coenzyme A) 0.0001 M
  - GTP + Succinate + Coenzyme A => Succinyl-CoA + Phosphate + GDP; rate law Michaelis-Menten; pH 7.4; Km(GTP) 6e-06 ± 1e-06 M, concentration(Mg2+) 0.01 M, concentration(Succinate) 0.001 M, concentration(GTP) 2e-05 to 0.0001 M, concentration(Coenzyme A) 0.0001 M
  - GTP + Succinate + Coenzyme A => Succinyl-CoA + GDP + Phosphate; rate law Noncompetitive inhibition; pH 7.4; concentration(Mg2+) 0.01 M, concentration(Coenzyme A) 0.0001 M, concentration(Succinate) 0.001 M, Ki(Arsenate) 0.003 M, Ki(Arsenate) 0.04 M, concentration(GTP) 2e-05 to 0.0001 M, concentration(Arsenate) 0.002 M, Km(GTP) 1.1e-05 ± 1e-06 M
  - Coenzyme A + Succinate + GTP => GDP + Succinyl-CoA + Phosphate; rate law Noncompetitive inhibition; pH 7.4; Km(GTP) 1.5e-05 ± 4e-06 M, concentration(Mg2+) 0.01 M, concentration(Arsenate) 0.005 M, concentration(Coenzyme A) 0.0001 M, concentration(Succinate) 0.001 M, concentration(GTP) 2e-05 to 0.0001 M, Ki(Arsenate) 0.003 M, Ki(Arsenate) 0.04 M
  - Coenzyme A + Succinate + GTP => Phosphate + GDP + Succinyl-CoA; rate law Noncompetitive inhibition; pH 7.4; concentration(Mg2+) 0.01 M, concentration(Arsenate) 0.01 M, Ki(Arsenate) 0.003 M, Ki(Arsenate) 0.04 M, concentration(Coenzyme A) 0.0001 M, concentration(Succinate) 0.001 M, Km(GTP) 2.2e-05 ± 4e-06 M, concentration(GTP) 2e-05 to 0.0001 M
  - GTP + Succinate + Coenzyme A => GDP + Succinyl-CoA + Phosphate; rate law Michaelis-Menten; pH 7.4; concentration(Mg2+) 0.01 M, Km(Succinate) 0.00118 ± 0.00018 M, concentration(Succinate) 0.00025 to 0.005 M, concentration(Coenzyme A) 0.0001 M, concentration(GTP) 0.0001 M
  - Succinate + GTP + Coenzyme A => Succinyl-CoA + GDP + Phosphate; rate law Uncompetitive inhibition; pH 7.4; concentration(Coenzyme A) 0.0001 M, concentration(Arsenate) 0.005 M, Km(Succinate) 0.00074 ± 4e-05 M, Ki(Arsenate) 0.015 M, concentration(Succinate) 0.00025 to 0.005 M, concentration(GTP) 0.0001 M, concentration(Mg2+) 0.01 M